Organism: Erwinia amylovora ATCC 49946
Source: RegPrecise 3
Regulator type: RNA regulatory element
Size: 3 genes in 1 operons
Method: comparative genomics reconstruction; positions are relative to the first gene's start codon

Regulated operons:
Operon thrA-thrB-thrC
  Element: TGACAGCCTGATTAT... at -145 (score 93.7)
  thrA (EAM_0642): Aspartokinase (EC 2.7.2.4) / Homoserine dehydrogenase (EC 1.1.1.3)
  thrB (EAM_0643): Homoserine kinase (EC 2.7.1.39)
  thrC (EAM_0644): Threonine synthase (EC 4.2.3.1)

Regulon: Thr_leader regulon
Biological process: Threonine biosynthesis
Regulator family: RF00506
Regulog: Thr_leader - Enterobacteriales
